MNXR188501: Nucleoside-diphosphate kinase (ATP:UDP)

Reaction: UTP + ADP = UDP + ATP
Mass and charge balanced.
Compounds:
- UTP (MNXM1101474; chebi:46398), C9H11N2O15P3, charge -4, SMILES O=C1C=CN([C@@H]2O[C@H](COP(=O)([O-])OP(=O)([O-])OP(=O)([O-])[O-])[C@@H](O)[C@H]2O)C(=O)N1
- ADP (MNXM40333; chebi:456216), C10H12N5O10P2, charge -3, SMILES NC1=NC=NC2=C1N=CN2[C@@H]1O[C@H](COP(=O)([O-])OP(=O)([O-])[O-])[C@@H](O)[C@H]1O
- UDP (MNXM1102128; chebi:58223), C9H11N2O12P2, charge -3, SMILES O=C1C=CN([C@@H]2O[C@H](COP(=O)([O-])OP(=O)([O-])[O-])[C@@H](O)[C@H]2O)C(=O)N1
- ATP (MNXM3; chebi:30616), C10H12N5O13P3, charge -4, SMILES NC1=NC=NC2=C1N=CN2[C@@H]1O[C@H](COP(=O)([O-])OP(=O)([O-])OP(=O)([O-])[O-])[C@@H](O)[C@H]1O
EC numbers: 2.7.4.6 (nucleoside-diphosphate kinase)

The same reaction in each source database:
- BiGG NDPK2 (Nucleoside-diphosphate kinase (ATP:UDP)): ADP C10H12N5O10P2 + UTP C9H11N2O15P3 = ATP C10H12N5O13P3 + UDP C9H11N2O12P2
- BiGG NDPK2m (ATP:UDP phosphotransferase, mitochondria): ADP C10H12N5O10P2 + UTP C9H11N2O15P3 = ATP C10H12N5O13P3 + UDP C9H11N2O12P2
- BiGG NDPK2n (Nucleoside-diphosphate kinase (ATP:UDP), nuclear): ADP C10H12N5O10P2 + UTP C9H11N2O15P3 = ATP C10H12N5O13P3 + UDP C9H11N2O12P2
- KEGG R00156 (ATP:UDP phosphotransferase): ATP + UDP <=> ADP + UTP
- MetaCyc UDPKIN-RXN: ATP + UDP => ADP + UTP
- Rhea 25098: UDP + ATP = UTP + ADP
- SABIO-RK 199: ATP + UDP = ADP + UTP
- ModelSEED rxn00117 (ATP:UDP phosphotransferase; NDK; Nucleoside 5'-diphosphate phosphotransferase; Nucleoside diphosphokinase; Nucleoside-diphosphate kinase; R00156; nucleoside-diphosphate kinase (ATP:UDP); nucleoside-diphosphatekinase-ATP-UDP; udp kinase): ATP + UDP = ADP + UTP
- ModelSEED rxn20461 (UDPKIN-RXN.n; ATP:UDP phosphotransferase; NDK; Nucleoside 5'-diphosphate phosphotransferase; Nucleoside diphosphokinase; Nucleoside-diphosphate kinase; nucleoside-diphosphate kinase (ATP:UDP); nucleoside-diphosphatekinase-ATP-UDP; udp kinase): ATP + UDP = ADP + UTP
- ModelSEED rxn28042 (UDPKIN-RXN.d; ATP:UDP phosphotransferase; NDK; Nucleoside 5'-diphosphate phosphotransferase; Nucleoside diphosphokinase; Nucleoside-diphosphate kinase; nucleoside-diphosphate kinase (ATP:UDP); nucleoside-diphosphatekinase-ATP-UDP; udp kinase): ATP + UDP = ADP + UTP
- ModelSEED rxn28044 (Nucleoside-diphosphate kinase; ATP:UDP phosphotransferase; NDK; NUCLEOSIDE-DIP-KIN-RXN.m.chlamyexp.UDP_UTP; Nucleoside 5'-diphosphate phosphotransferase; Nucleoside diphosphokinase; nucleoside-diphosphate kinase (ATP:UDP); nucleoside-diphosphatekinase-ATP-UDP; udp kinase): ATP + UDP = ADP + UTP
- ModelSEED rxn33550 (ATP:UDP phosphotransferase; NDK; Nucleoside 5'-diphosphate phosphotransferase; Nucleoside diphosphokinase; Nucleoside-diphosphate kinase; nucleoside-diphosphate kinase (ATP:UDP); nucleoside-diphosphatekinase-ATP-UDP; rxn1596_v; udp kinase): ATP + UDP = ADP + UTP
- VMH NDPK2: ATP + UDP => ADP + UTP
- VMH NDPK2m: ATP + UDP => ADP + UTP
- VMH NDPK2n: ATP + UDP => UTP + ADP
